Relations of Homo sapiens INSRR in Comparative Toxicogenomics Database, through Pathway Commons

INSRR is affected by Resveratrol [PMID 23557933]; diazinon [PMID 22964155]; formaldehyde [PMID 27905399]; iron dichloride [PMID 35984750]; niclosamide [PMID 36318118].